Metabolites on post-translational modification of EZH2 protein
Symphony of epigenetic and metabolic regulation—interaction between the histone methyltransferase EZH2 and metabolism of tumor. Tengrui Zhang, et al. Clin Epigenetics. 2020;12:72. PMC7245796, F4

Effects of metabolites on post-translational modification of EZH2 protein. Post-translational modification of EZH2 requires metabolites to participate. EZH2 acetylation by P300/CBP-related factor (PCAF) uses the metabolite acetyl-CoA, enhancing the stability of EZH2. Acetyl-CoA is synthesized in the cytoplasm and nucleus from acetate, citrate, or pyruvate by acyl-CoA synthetase short-chain family member 2 (ACSS2), ATP-citrate lyase (ACLY), and pyruvate dehydrogenase complex (PDC), respectively. EZH2 GlcNAcylation is mediated by O-GlcNAc transferase (OGT) utilizing UDP-glucosamine (UDP-GlcNAc) which is generated from the hexosamine biosynthetic pathway. The stability and function of EZH2 is enhanced by O-GlcNAcylation modification. Energetic stress can affect EZH2 phosphorylation by activating AMP-activated protein kinase (AMPK), leading to a decrease in PRC2 stability and EZH2 activity

Possible Homo sapiens genes, matched automatically to the figure's text: PDC, GPI, ACLY, PGM3, UAP1, EZH2, OGT
Possible Mus musculus genes, matched automatically to the figure's text: Pdc, Hk, Acly, Pgm3, Uap1, ac, Ezh2, Ogt
